Cholesterol uptake and metabolism in pancreatic cancer cells
LDL Receptor: An open route to feed pancreatic tumor cells. Sophie Vasseur, et al. Mol Cell Oncol. 2016 Jan;3(1):e1033586. PMC4845189, F1

Cholesterol uptake and metabolism in pancreatic cancer cells. The excessive demand for cholesterol by pancreatic ductal adenocarcinoma (PDAC) cells is mainly met through activation of low-density lipoprotein receptor (Ldlr)-dependent uptake, which prevails over the de novo synthesis pathway. First, cholesterol-rich LDLs are internalized via Ldlr-mediated uptake and reach the endocytic circuits, from where the receptor is recycled to the cell surface. LDLs are hydrolyzed and the resultant free cholesterol (FC) is either stored in lipid droplets after being esterified (i.e., cholesteryl esters or CE), transferred into plasma membranes where it resides in lipid rafts, or accumulated in mitochondria and/or endoplasmic reticulum (ER) membranes. Moreover, cholesterol may be converted into oxysterols or used as a precursor for steroid hormone synthesis. Secondly, glucose and glutamine that are taken up by PDAC cells are metabolized into acetyl-CoA, which generates precursors for cholesterol synthesis through the tricarboxylic acid cycle. 3-Hydroxy-3-methylglutaryl coenzyme A reductase (Hmgcr) constitutes the rate-limiting enzyme of this pathway, which, in addition to ultimately leading to cholesterol formation, promotes isoprenoid production.
